superpathway of ergosterol biosynthesis I in Zea mays
Subsystem of Published model iRS1563, a genome-scale metabolic model of Zea mays. It holds 1 reaction.
The model file names no subsystems; reactions are grouped by the subsystem or pathway that their identifiers have in BiGG, VMH, KEGG or MetaCyc, so a group may be only a fragment of its pathway.

- NADPH + H+ + 2 trans,trans-Farnesyl diphosphate → NADP+ + 2 Diphosphate + Squalene in the cytoplasm. squalene synthase, no gene assigned.